Organism: Escherichia coli K-12 MG1655
Location: Cell inner membrane; Multi-pass membrane protein
General function: Involved in transmembrane transport
Specific function: Efflux pump driven by the proton motive force. Confers resistance to basic, aromatic and lipophilic drugs as well as neutral, non-aromatic, zwitterionic or non-aromatic hydrophilic antibiotics

Gene Ontology
Component: cell part; membrane
Function: transporter activity
Process: establishment of localization; transmembrane transport; transport

References
PMID 11258796, PMID 11206551

Protein: Multidrug translocase mdfA (cmr, Z1069, UniProt P0AEZ0); also called Chloramphenicol resistance pump cmr